AFR1 (SGD:S000002492)
Organism: Saccharomyces cerevisiae S288C
Type: Gene Ontology causal activity model

Annotated activities:
- AFR1 acts in cell morphogenesis involved in conjugation with cellular fusion [mutant phenotype: PMID 18552279]
- AFR1 acts in septin cytoskeleton organization (part of mating) [mutant phenotype: PMID 18552279]
- AFR1 has no recorded molecular function [no data found: GO_REF:0000015]
- AFR1 acts in protein localization to bud neck (transports or maintains localisation of GLC7) [mutant phenotype: PMID 18552279]
Other statements:
- AFR1 (located in mating projection base) [direct assay: PMID 7823940]